Paromomycin
Danio rerio, Comparative Toxicogenomics Database, MeSH D010303

Paromomycin results in increased expression of protein mutant form:
- chm, lamb1a, pax2a (PMID 18809619)
